Caption: A) Genome-scale models that incorporate the secretion pathway can be used to identify genetic targets for cell engineering experiments. These can be performed in high throughput on cells within optofluidic devices to decode context effects dependent on the secretion host. Adapted from Gutierrez et al. 202018 and Yu et al. 2023112. B) Generative deep learning models, such as transformer-based protein language models, can be used to generate signal peptides to enhance secretion. The de novo peptides can be tested in high throughput single-cell assays performed on hydrogel-encapsulated cells. Adapted from Teufel et al. 202344 and Fischer et al. 2024108. C) de novo protein design can be used to perform in silico mutagenesis guided by the Degreaser pipeline to remove transmembrane domains. The in silico mutagenesis is followed by heterologous production and functional assays in microwells to simultaneously optimise secretion output and function of a de novo designed protein nanoparticle vaccines. Adapted from Wang et al. 2023154 and Hendricks et al. 202498. Dashed arrows indicate the potential for iterative improvement of these methods by feeding data back into the GEMs, deep learning signal peptide generation or the de novo protein design models
Paper: Engineering mammalian protein secretion: towards the convergence of high throughput biology and computational methods. Jacopo Gabrielli, et al. Cell Syst. 2025 Dec 17;16(12). PMC12721588, F3
Pathway figure: Computational and high throughput experimental methods can be coupled to accelerate the study and engineering of mammalian protein secretion
